SNAP-7941
Type: synthetic organic

Targets:
MCH1 receptor [MCHR1] (antagonist; pKd 9.7; human; PMID 12118247)
MCH1 receptor [MCHR1] (antagonist, selective; pA2 9.2; human; PMID 12118247)